Pathway figure: Effect of Germination on Alfalfa and Buckwheat: Phytochemical Profiling by UHPLC-ESI-QTOF-MS/MS, Bioactive Compounds, and In-Vitro Studies of Their Diabetes and Obesity-Related Functions
Paper: Effect of Germination on Alfalfa and Buckwheat: Phytochemical Profiling by UHPLC-ESI-QTOF-MS/MS, Bioactive Compounds, and In-Vitro Studies of Their Diabetes and Obesity-Related Functions. Simon-Okomo Aloo, et al. Antioxidants (Basel). 2021 Oct;10(10):1613. PMC8533172, F5

Caption: Proposed pathway for the formation of GABA and hypoxanthine. (A) Conversion of L-glutamate into γ-Aminobutyric acid (GABA) by decarboxylation process. Obtained from []. (B) The pathway of intracellular ATP catabolism involved in the synthesis of hypoxanthine []. The numbers (1–7) represent various enzyme-catalyzed stages. The ATP is interconverted into ADP and then into AMP which is deaminated into IMP followed by dephosphorylation to produce inosine (Ino). Ino is converted into hypoxanthine. Alternatively, AMP may be dephosphorylated to adenosine (Ado) and then deaminated into inosine which forms hypoxanthine (hypo). IMP, Inosine 5’-monophosphate; GMP, Guanosine monophosphate; ADP, Adenosine diphosphate; ATP, Adenosine triphosphate.
